ARHGAP23 (Rho GTPase activating protein 23)
Signalling relations curated in SPIKE. Organism: Homo sapiens.

- Member of: RhoGAPs (family)